Pathway: S-adenosyl-L-methionine biosynthesis
Organism: Clostridium botulinum (strain Okra / Type B1)

Class: Amino-acid biosynthesis

Sub-pathway: S-adenosyl-L-methionine from L-methionine
Step 1 of 1: S-adenosylmethionine synthase, gene metK (CLD_0612), UniProt B1IE45, EC 2.5.1.6
  L-methionine + ATP + H2O = S-adenosyl-L-methionine + phosphate + diphosphate [RHEA:21080]
  Cofactors: Mg(2+), K(+)
  Location: Cytoplasm
  Evidence for the pathway: by sequence model
